Organism: Chromohalobacter israelensis (strain ATCC BAA-138 / DSM 3043 / CIP 106854 / NCIMB 13768 / 1H11) (Chromohalobacter salexigens)

Sub-pathway: (S)-tetrahydrodipicolinate from L-aspartate
Step 3 of 4: 4-hydroxy-tetrahydrodipicolinate synthase, gene dapA (Csal_2816), UniProt Q1QTP6, EC 4.3.3.7
  L-aspartate 4-semialdehyde + pyruvate = (2S,4S)-4-hydroxy-2,3,4,5-tetrahydrodipicolinate + H2O + H(+) [RHEA:34171]
  Location: Cytoplasm
  Function: Catalyzes the condensation of (S)-aspartate-beta-semialdehyde [(S)-ASA] and pyruvate to 4-hydroxy-tetrahydrodipicolinate (HTPA).
  Evidence for the pathway: by sequence model
Step 4 of 4: 4-hydroxy-tetrahydrodipicolinate reductase, gene dapB (Csal_3087), UniProt Q1QSX7, EC 1.17.1.8
  (S)-2,3,4,5-tetrahydrodipicolinate + NAD(+) + H2O = (2S,4S)-4-hydroxy-2,3,4,5-tetrahydrodipicolinate + NADH + H(+) [RHEA:35323]
  (S)-2,3,4,5-tetrahydrodipicolinate + NADP(+) + H2O = (2S,4S)-4-hydroxy-2,3,4,5-tetrahydrodipicolinate + NADPH + H(+) [RHEA:35331]
  Location: Cytoplasm
  Evidence for the pathway: by sequence model

Sub-pathway: LL-2,6-diaminopimelate from (S)-tetrahydrodipicolinate (succinylase route)
Step 3 of 3: Succinyl-diaminopimelate desuccinylase, gene dapE (Csal_0557), UniProt Q1R039, EC 3.5.1.18
  N-succinyl-(2S,6S)-2,6-diaminopimelate + H2O = (2S,6S)-2,6-diaminopimelate + succinate [RHEA:22608]
  Cofactors: Zn(2+), Co(2+)
  Evidence for the pathway: by sequence model

Sub-pathway: DL-2,6-diaminopimelate from LL-2,6-diaminopimelate
Step 1 of 1: Diaminopimelate epimerase, gene dapF (Csal_3113), UniProt Q1QSV1, EC 5.1.1.7
  (2S,6S)-2,6-diaminopimelate = meso-2,6-diaminopimelate [RHEA:15393]
  Location: Cytoplasm
  Function: Catalyzes the stereoinversion of LL-2,6-diaminopimelate (L,L-DAP) to meso-diaminopimelate (meso-DAP), a precursor of L-lysine and an essential component of the bacterial peptidoglycan.
  Evidence for the pathway: by sequence model

Pathway: L-lysine biosynthesis via DAP pathway (amino-acid biosynthesis) in Chromohalobacter israelensis (strain ATCC BAA-138 / DSM 3043 / CIP 106854 / NCIMB 13768 / 1H11) (Chromohalobacter salexigens).
